Relations of Homo sapiens LEF1-AS1 in Comparative Toxicogenomics Database, through Pathway Commons

LEF1-AS1 is affected by aflatoxin B1 [PMID 27153756]; benzo[a]pyrene [PMID 27901495]; valproic acid [PMID 29154799].